Nars2 (MGI:MGI:2142075)
Organism: Mus musculus
Type: Gene Ontology causal activity model

Other statements:
- Nars2 (located in mitochondrion) [high throughput direct assay: PMID 18614015]